Regulon: comK regulon
Organism: Bacillus subtilis 168
Source: SubtiWiki
competence transcription factor (CTF)
Regulator gene: competence transcription factor (CTF)
Function: regulation of genetic competence and DNA uptake
Locus: BSU_10420
References: PMID 12490720, 11948146, 11918817

Activated targets (58):
Operon thdF-gidA-gidB-noc
  - thdF (BSU_41020), part of 5-carboxymethylaminomethyluridine-tRNA synthase complex (with GidA)
  - gidA (BSU_41010), part of 5-carboxymethylaminomethyluridine-tRNA synthase complex (with ThdF)
  - gidB (BSU_41000), 7-methylguanosine methyltransferase specific for the 16S rRNA
  - noc (BSU_40990), effector of nucleoid occlusion
- comK (BSU_10420), competence transcription factor (CTF)
- recA (BSU_16940), multifunctional protein involved in homologous recombination and DNA repair (LexA-autocleavage)
Operon comFA-comFB-comFC-yvyF-flgM-flgN-flgK-flgL-yviE-fliW-csrA
  - comFA (BSU_35470), ATP-binding protein
  - comFB (BSU_35460), negative effector of motility
  - comFC (BSU_35450), ssDNA-binding protein
  - yvyF (BSU_35440), unknown
  - flgM (BSU_35430), anti-SigD
  - flgN (BSU_35420), flagellar filament assembly protein
  - flgK (BSU_35410), flagellar hook-filament junction proteins
  - flgL (BSU_35400), flagellar hook-filament junction proteins
  - yviE (BSU_35390), unknown
  - fliW (BSU_35380), flagellar assembly factor, CsrA antagonist
  - csrA (BSU_35370), RNA chaperone, motility regulator
Operon comGA-comGB-comGC-comGD-comGE-comGF-comGG-spoIIIL
  - comGA (BSU_24730), traffic ATPase
  - comGB (BSU_24720), DNA transport machinery
  - comGC (BSU_24710), major pilin
  - comGD (BSU_24700), minor pseudopilin
  - comGE (BSU_24690), minor pseudopilin
  - comGF (BSU_24680), DNA transport machinery
  - comGG (BSU_24670), minor pseudopilin
  - spoIIIL (BSU_24660), forespore factor for efficient signalling of SigK activation in the mother cell
Operon rapH-phrH
  - rapH (BSU_06830), response regulator aspartate phosphatase
  - phrH (BSU_06839), secreted regulator of the activity of phosphatase RapH
Operon bdbD-bdbC
  - bdbD (BSU_33480), thiol-disulfide oxidoreductase
  - bdbC (BSU_33470), thiol-disulfide oxidoreductase
Operon mreB-mreC-mreD-minC-minD
  - mreB (BSU_28030), cell shape-determining protein
  - mreC (BSU_28020), cell shape-determining protein
  - mreD (BSU_28010), cell shape-determining protein
  - minC (BSU_28000), cell-division inhibitor
  - minD (BSU_27990), cell division inhibitor
Operon comEA-comEB-comEC
  - comEA (BSU_25590), membrane DNA receptor
  - comEB (BSU_25580), dCMP deaminase
  - comEC (BSU_25570), DNA channel
- ssbB (BSU_36310), single-strand DNA-binding protein
Operon yvrP-yvrO-yvrN
  - yvrP (BSU_33280), unknown
  - yvrO (BSU_33270), ABC transporter (ATP-binding protein)
  - yvrN (BSU_33260), ABC transporter (membrane protein)
Operon yyaF-rpsF-ssbA-rpsR
  - yyaF (BSU_40920), GTP-binding protein/ GTPase
  - rpsF (BSU_40910), ribosomal protein bS6
  - ssbA (BSU_40900), single-strand DNA-binding protein
  - rpsR (BSU_40890), ribosomal protein S18 (bS18)
- ybdK (BSU_02010), two-component sensor kinase
- comC (BSU_28070), processing protease
Operon nucA-nin
  - nucA (BSU_03430), membrane-associated nuclease
  - nin (BSU_03420), inhibitor of the DNA degrading activity of NucA
Operon addB-addA-sbcD-sbcC-hlpB
  - addB (BSU_10620), ATP-dependent deoxyribonuclease (subunit B))
  - addA (BSU_10630), ATP-dependent deoxyribonuclease (subunit A))
  - sbcD (BSU_10640), exonuclease SbcD homolog
  - sbcC (BSU_10650), DNA exonuclease
  - hlpB (BSU_10660), HNH nuclease-like protein
Operon yhjC-yhjB
  - yhjC (BSU_10460), unknown
  - yhjB (BSU_10450), unknown
Operon maf-radC-mreB-mreC-mreD-minC-minD
  - maf (BSU_28050), nucleotide pyrophosphatase
  - radC (BSU_28040), probable DNA repair protein

Repressed targets (1):
- kre (BSU_14020), ComK repressor
